Biotin biosynthesis in Saccharopolyspora erythraea (strain ATCC 11635 / DSM 40517 / JCM 4748 / NBRC 13426 / NCIMB 8594 / NRRL 2338)

Class: Cofactor biosynthesis

Sub-pathway: biotin from 7,8-diaminononanoate
Step 1 of 2: ATP-dependent dethiobiotin synthetase BioD, gene bioD (SACE_0978), UniProt A4F8D5, EC 6.3.3.3
  (7R,8S)-7,8-diammoniononanoate + CO2 + ATP = (4R,5S)-dethiobiotin + ADP + phosphate + 3 H(+) [RHEA:15805]
  Cofactors: Mg(2+)
  Location: Cytoplasm
  Function: Catalyzes a mechanistically unusual reaction, the ATP-dependent insertion of CO2 between the N7 and N8 nitrogen atoms of 7,8-diaminopelargonic acid (DAPA, also called 7,8-diammoniononanoate) to form a ureido ring.
  Evidence for the pathway: by sequence model
Step 2 of 2: Biotin synthase, gene bioB (SACE_4683), UniProt A4FIS6, EC 2.8.1.6
  (4R,5S)-dethiobiotin + (sulfur carrier)-SH + 2 reduced [2Fe-2S]-[ferredoxin] + 2 S-adenosyl-L-methionine = (sulfur carrier)-H + biotin + 2 5'-deoxyadenosine + 2 L-methionine + 2 oxidized [2Fe-2S]-[ferredoxin] [RHEA:22060]
  Cofactors: [4Fe-4S] cluster, [2Fe-2S] cluster
  Evidence for the pathway: by sequence model
